A biochemical reaction

Equation
Benzoyl-CoA + Glycine <=> CoA + Hippurate

Compounds
* CoA (C00010, C21H36N7O16P3S)
* Glycine (C00037, C2H5NO2)
* Benzoyl-CoA (C00512, C28H40N7O17P3S)
* Hippurate (C01586, C9H9NO3)

Substrate-product pairs
* CoA / Benzoyl-CoA (RC00004)
* Glycine / Hippurate (RC00096)
* Benzoyl-CoA / Hippurate (RC02865)

Name of this reaction: benzoyl-CoA:glycine N-benzoyltransferase
KEGG reaction R02452

Enzymes
* glycine N-benzoyltransferase (EC 2.3.1.71)

Orthologs
* glycine N-acyltransferase / glycine N-benzoyltransferase (GLYAT, K00628): human GLYAT

Cross-references
* RHEA: 18496
